MNXR171837: reaction in the MetaNetX namespace

Reaction: ubiquinol-10 (MNXM1108515) + S-sulfanylglutathione (MNXM2032) = ubiquinone-10 (MNXM1364539) + hydrogen sulfide (MNXM1366460) + H(+) (MNXM1) + glutathione (MNXM490899)
Mass and charge balanced.

The same reaction in each source database:
- Rhea 62608: ubiquinone-10 + hydrogen sulfide + glutathione + H(+) = S-sulfanylglutathione + ubiquinol-10
